MNXR137766: Hexadecanoyl-[acyl-carrier-protein]:malonyl-[acyl-carrier-protein]  C-acyltransferase

Reaction: CO2 (MNXM13) + 3-Oxostearoyl-[acp] (MNXM725970) + ACP (MNXM740696) = O-(S-hexadecanoylpantetheine-4'-phosphoryl)-L-serine residue (MNXM728537) + Malonyl-acyl-carrierprotein- (MNXM731940)
Not balanced or not checked.
Compounds:
- CO2 (MNXM13; chebi:16526), CO2, charge 0, SMILES O=C=O
- 3-Oxostearoyl-[acp] (MNXM725970; seedM:cpd14938)
- ACP (MNXM740696; seedM:cpd11493)
- O-(S-hexadecanoylpantetheine-4'-phosphoryl)-L-serine residue (MNXM728537; chebi:78483), C30H55N3O9PS*2, charge -1, SMILES [*]N[C@@H](COP(=O)([O-])OCC(C)(C)[C@@H](O)C(=O)NCCC(=O)NCCSC(=O)CCCCCCCCCCCCCCC)C([*])=O
- Malonyl-acyl-carrierprotein- (MNXM731940; seedM:cpd11492)

The same reaction in each source database:
- ModelSEED rxn13851 (Hexadecanoyl-[acyl-carrier-protein]:malonyl-[acyl-carrier-protein]  C-acyltransferase; 3-oxoacyl-[acyl-carrier-protein] synthase (n-C18:0); MCMAT8): H+ + Malonyl-acyl-carrierprotein- + Palmitoyl-ACP = CO2 + ACP + 3-Oxostearoyl-[acp]
- ModelSEED rxn34703 (3-oxoacyl-[acyl-carrier-protein] synthase (n-C18:0); R_3OAS180): H+ + Malonyl-acyl-carrierprotein- + Palmitoyl-ACP = CO2 + ACP + 3-Oxostearoyl-[acp]
